Possible Homo sapiens genes, matched automatically to the figure's text: AGXT, SMAD3, MTOR, SMAD4, SMAD7, SMAD1, SMAD5, SMAD9, SMAD6, SMAD2, TGFB1

Caption: Proposed model of the mTOR/TGF‐β1 pathway in the regulation of ceramide synthesis. mTOR suppresses TGF‐β1/Smad signaling, which in turn affects ceramide synthesis.
Paper: mTOR inhibition by rapamycin increases ceramide synthesis by promoting transforming growth factor‐β1/Smad signaling in the skin. Takumi Yamane, et al. FEBS Open Bio. 2016 Apr;6(4):317-325. PMC4821357, Figure 4
Pathway figure: Proposed model of the mTOR/TGF‐B1 pathway in the regulation of ceramide synthesis
